A KEGG ortholog group

Pathways:
Endocytosis (map04144)

Functional classification:
KEGG Orthology (KO) > Brite Hierarchies > Protein families: genetic information processing > Membrane trafficking
KEGG Orthology (KO) > Brite Hierarchies > Protein families: signaling and cellular processes > Exosome
Membrane trafficking > Protein recycling > Rab GTPases and associated proteins > Other Rab GTPase associated proteins
Exosome > Exosomal proteins > Proteins found in most exosomes

The ortholog described above: EH domain-containing protein 4
KEGG ortholog K12477
Symbol: EHD4

Genes in model organisms:
Homo sapiens (human): EHD4
Mus musculus (house mouse): Ehd4
Rattus norvegicus (rat): Ehd4
Danio rerio (zebrafish): ehd4

References:
Sharma M et al. A role for EHD4 in the regulation of early endosomal transport. Traffic 9:995-1018 (2008) doi:10.1111/j.1600-0854.2008.00732.x
George M et al. Shared as well as distinct roles of EHD proteins revealed by biochemical and functional comparisons in mammalian cells and C. elegans. BMC Cell Biol 8:3 (2007) doi:10.1186/1471-2121-8-3
